Compound: 7,8-Dihydropyrene-7-carboxylate
KEGG compound C18274
Also called: 1,2-Dihydropyrene-2-carboxylate

Properties:
  Formula: C17H12O2
  Exact mass: 248.0837
  Mol weight: 248.27

Reactions:
  cis-4-(8-Hydroxypyren-7-yl)-2-oxobut-3-enoate <=> 7,8-Dihydropyrene-7-carboxylate (R09203)

Pathways:
  Polycyclic aromatic hydrocarbon degradation (map00624)
  Microbial metabolism in diverse environments (map01120)

Cross-references:
  PubChem: 103061456
  ChEBI: 81625
